MNXR196297: 2-(2-carboxy-4-methylthiazol-5-yl)ethyl phosphate isomerase

Reaction: 2-[(2R,5Z)-2-carboxy-4-methylthiazol-5(2H)-ylidene]ethyl phosphate (MNXM1368923) = 2-(2-carboxy-4-methylthiazol-5-yl)ethyl phosphate (MNXM4961)
Mass and charge balanced.
Compounds:
- 2-[(2R,5Z)-2-carboxy-4-methylthiazol-5(2H)-ylidene]ethyl phosphate (MNXM1368923; chebi:62899), C7H7NO6PS, charge -3, SMILES CC1=N[C@@H](C(=O)[O-])S/C1=C\COP(=O)([O-])[O-]
- 2-(2-carboxy-4-methylthiazol-5-yl)ethyl phosphate (MNXM4961; chebi:62890), C7H7NO6PS, charge -3, SMILES CC1=C(CCOP(=O)([O-])[O-])SC(C(=O)[O-])=N1
EC numbers: 5.3.99.10 (thiazole tautomerase)

The same reaction in each source database:
- KEGG R09977 (2-(2-carboxy-4-methylthiazol-5-yl)ethyl phosphate isomerase): 2-[(2R,5Z)-2-Carboxy-4-methylthiazol-5(2H)-ylidene]ethyl phosphate <=> 2-(2-Carboxy-4-methylthiazol-5-yl)ethyl phosphate
- Rhea 31459: 2-[(2R,5Z)-2-carboxy-4-methylthiazol-5(2H)-ylidene]ethyl phosphate = 2-(2-carboxy-4-methylthiazol-5-yl)ethyl phosphate
- ModelSEED rxn16823 (2-(2-carboxy-4-methylthiazol-5-yl)ethyl phosphate isomerase; R09977; thiazole tautomerase): 2-[(2R,5Z)-2-Carboxy-4-methylthiazol-5(2H)-ylidene]ethyl phosphate = 2-(2-Carboxy-4-methylthiazol-5-yl)ethyl phosphate
- VMH THZT: 2-[(2R,5Z)-2-Carboxy-4-methylthiazol-5(2H)-ylidene]ethyl phosphate => 4-Methyl-5-[2-(phosphonooxy)ethyl]-1,3-thiazole-2-carboxylate
